Curated chemical-gene interactions, Comparative Toxicogenomics Database
Organism: Homo sapiens

The compound results in increased expression of protein:
- BAX, BECN1, CASP9 (PMID 27180204)

The compound results in decreased phosphorylation of protein:
- AKT1, MTOR (PMID 27180204)

The compound results in decreased expression of protein:
- BCL2, SQSTM1 (PMID 27180204)

Interactions in context:
- Chloroquine inhibits the reaction [the compound results in decreased phosphorylation of AKT1 protein] (PMID 27180204)
- Chloroquine inhibits the reaction [the compound results in increased expression of BAX protein] (PMID 27180204)
- Chloroquine inhibits the reaction [the compound results in decreased expression of BCL2 protein] (PMID 27180204)
- Chloroquine inhibits the reaction [the compound results in increased expression of and results in increased cleavage of CASP3 protein] (PMID 27180204)
- the compound results in increased expression of and results in increased cleavage of CASP3 protein (PMID 27180204)
- Chloroquine inhibits the reaction [the compound results in decreased phosphorylation of MTOR protein] (PMID 27180204)
- Chloroquine inhibits the reaction [the compound results in decreased expression of SQSTM1 protein] (PMID 27180204)

Effects on cell and tissue processes:
- Chloroquine inhibits the reaction [the compound results in increased apoptotic process], in Lung, Cell Line, Tumor (PMID 27180204)
- the compound results in increased apoptotic process, in Hep G2 Cells (PMID 25014414)
- the compound results in increased apoptotic process, in Lung, Cell Line, Tumor (PMID 27180204)
- Hydrogen Peroxide promotes the reaction [the compound results in increased apoptotic process], in Lung, Cell Line, Tumor (PMID 27180204)
- the compound results in increased autophagosome organization, in Lung, Cell Line, Tumor (PMID 27180204)
- the compound results in decreased cell population proliferation, in Hep G2 Cells (PMID 25014414)
- the compound results in decreased cell population proliferation, in Lung, Cell Line, Tumor (PMID 27180204)
- the compound results in increased glutathione biosynthetic process, in Lung, Cell Line, Tumor (PMID 27180204)
- the compound results in increased negative regulation of mitotic cell cycle, in Hep G2 Cells (PMID 25014414)
- the compound results in decreased reactive oxygen species biosynthetic process, in Lung, Cell Line, Tumor (PMID 27180204)

Compound: formosanin C (MeSH C067584)
